Relations of Homo sapiens CALHM6 in Comparative Toxicogenomics Database, through Pathway Commons
This database curates links between chemicals and genes. Its gene-to-gene pairs are inferred by rule, often only because both genes are linked to the same chemical, so the cited papers may not show a direct effect.

CALHM6 has its expression controlled by NOG [PMID 27188386].
CALHM6 is affected by 2-palmitoylglycerol [PMID 37199045]; Lactic Acid [PMID 30851411]; avobenzone [PMID 31016361]; belinostat [PMID 27188386]; benzo[a]pyrene [PMID 27901495]; bis(2-ethylhexyl) phthalate [PMID 31163220]; dioxygen [PMID 26516004]; dorsomorphin [PMID 27188386]; entinostat [PMID 27188386]; formaldehyde [PMID 27664576]; hydroquinone [PMID 31256213]; nickel atom [PMID 24768652, 25583101]; phenylmercury acetate [PMID 26272509, 27188386]; progesterone [PMID 21540246]; silicon dioxide [PMID 23806026]; valproic acid [PMID 23179753, 27188386, 28001369, 29154799].